RHEA:24512: pyrazolylalanine synthase

Enzyme classification: EC 4.2.1.50, pyrazolylalanine synthase
Equation: pyrazole + L-serine = 3-(pyrazol-1-yl)-L-alanine + H2O
Participants:
- pyrazole [1H-pyrazole]: CHEBI:17241; formula C3H4N2, charge 0; SMILES c1cn[nH]c1
- L-serine [L-serine zwitterion]: CHEBI:33384; formula C3H7NO3, charge 0; SMILES [NH3+][C@@H](CO)C(=O)[O-]
- 3-(pyrazol-1-yl)-L-alanine [3-(pyrazol-1-yl)-L-alanine zwitterion]: CHEBI:57747; formula C6H9N3O2, charge 0; SMILES [NH3+][C@@H](Cn1cccn1)C(=O)[O-]
- H2O [water]: CHEBI:15377; formula H2O, charge 0; SMILES O
Reaction SMILES (left to right): C1=CNN=C1.[NH3+][C@@H](CO)C(=O)[O-]>>[NH3+][C@@H](CN1C=CC=N1)C(=O)[O-].[H]O[H]
Status: approved, chemically balanced.
Gene Ontology function: GO:0050234 pyrazolylalanine synthase activity
Cross-references: MetaCyc PYRAZOLYLALANINE-SYNTHASE-RXN; KEGG R02378

Enzymes curated in Swiss-Prot (1 proteins, 1 organisms):
- Citrullus lanatus (Watermelon) (Citrullus vulgaris): Cysteine synthase (Q43317; experimental; PMID:8280125, PMID:9013806)

Literature: PMID:9013806, PMID:8280125
